Milrinone
Homo sapiens, Comparative Toxicogenomics Database, MeSH D020105

Milrinone results in increased activity of protein:
- CFTR (PMID 12714375)

Milrinone results in decreased expression of protein:
- CRP (PMID 11772795)

Interactions in context:
- Milrinone promotes the reaction [CFTR protein affects the secretion of Chlorides] (PMID 12714375)
- Milrinone promotes the reaction [Lipopolysaccharides results in increased expression of CXCL8 mRNA] (PMID 21088047)
- Milrinone promotes the reaction [Lipopolysaccharides results in increased expression of IL6 mRNA] (PMID 21088047)
- Milrinone inhibits the reaction [Lipopolysaccharides results in increased expression of TNF protein] (PMID 8937731)

Effects on cell and tissue processes:
- Milrinone results in decreased apoptotic process, in Heart Atria (PMID 20680905)
- Milrinone results in increased cardiac muscle cell contraction, in Induced Pluripotent Stem Cells, Myocytes, Cardiac (PMID 25538221)
- Dopamine inhibits the reaction [Milrinone results in decreased regulation of blood pressure], in Blood Vessels (PMID 12622495)
- [Milrinone co-treated with Carvedilol] results in decreased regulation of blood pressure, in Cardiovascular System (PMID 11744130)
- [Milrinone co-treated with Dopamine] results in decreased regulation of blood pressure, in Lung, Blood Vessels (PMID 10667021)
- [Milrinone co-treated with Dopamine] results in increased regulation of blood pressure, in Arteries (PMID 12419727)
- Milrinone results in decreased regulation of blood pressure, in Blood Vessels (PMID 10201672, 12622495, 3973022)
- Milrinone results in decreased regulation of blood pressure, in Arteries (PMID 12419727, 7587268)
- Milrinone results in decreased regulation of blood pressure, in Lung, Arteries (PMID 16326679, 8625683)
- [Norepinephrine co-treated with Milrinone] results in increased regulation of blood pressure, in Blood Vessels (PMID 12440615)
- Dopamine inhibits the reaction [Milrinone results in increased regulation of heart rate], in Heart (PMID 12622495)
- Milrinone results in decreased regulation of heart rate, in Heart (PMID 7587268)
- Milrinone results in increased regulation of heart rate, in Heart (PMID 11772795, 12419727, 12622495)
- Milrinone results in increased vasodilation, in Blood Vessels (PMID 3973022)
- Milrinone results in increased vasodilation, in Brain, Arteries (PMID 18239182)
- Milrinone results in increased vasodilation, in Lung, Blood Vessels (PMID 16326679)
